One lipid class (a kind of Ganglioside GD2), from SwissLipids.
SMILES: [C@@]1(O[C@H]2[C@H]([C@H](O[C@H]([C@@H]2O)O[C@@H]3[C@H](O[C@@H](OC[C@@H]([C@@H](/C=C/CCCCCCCCCCCCCCC)O)NC(=O)*)[C@@H]([C@H]3O)O)CO)CO)O[C@H]4[C@@H]([C@H]([C@@H](O)[C@H](O4)CO)O)NC(C)=O)(O[C@]([C@H](NC(=O)C)[C@H](C1)O)([C@@H]([C@H](O[C@]5(O[C@]([C@@H]([C@H](C5)O)NC(C)=O)([C@@H]([C@@H](CO)O)O)[H])C([O-])=O)CO)O)[H])C([O-])=O

Name of this entry: Ganglioside GD2(d20:1(4E)).